One subsystem of OptFlux repository model iCyp752, a genome-scale metabolic model of an organism that the file does not name: 1 reaction and 12 genes.
The model file names no subsystems; reactions are grouped by the subsystem or pathway that their identifiers have in BiGG, VMH, KEGG or MetaCyc, so a group may be only a fragment of its pathway.

1. fatty-acid--CoA ligase (decanoate), peroxisomal, EC 6.2.1.3
   H+ + ATP + CoA + Decanoate → PPi + AMP + Decanoyl-CoA  (cytosol)
   Genes: PCC8801_0332 or PCC8801_1839 or PCC8801_2136 or PCC8801_3024 or PCC8801_3027 or PCC8801_3029 or PCC8801_3031 or PCC8801_3683 or PCC8801_3685 or PCC8801_3686 or PCC8801_3687 or PCC8801_4037

Genes: PCC8801_0332, PCC8801_1839, PCC8801_2136, PCC8801_3024, PCC8801_3027, PCC8801_3029, PCC8801_3031, PCC8801_3683, PCC8801_3685, PCC8801_3686, PCC8801_3687, PCC8801_4037

Subsystem: fatty acid salvage